ARHGAP15-AS1 (Homo sapiens): relations recorded in Comparative Toxicogenomics Database

ARHGAP15-AS1 is affected by S-(1,2-dichlorovinyl)-L-cysteine [PMID 35811015]; lipopolysaccharide [PMID 35811015].